Pathway: L-asparagine biosynthesis
Organism: Photorhabdus laumondii subsp. laumondii (strain DSM 15139 / CIP 105565 / TT01) (Photorhabdus luminescens subsp. laumondii)

Class: Amino-acid biosynthesis

Sub-pathway: L-asparagine from L-aspartate (ammonia route)
Step 1 of 1: Aspartate--ammonia ligase, gene asnA (plu0052), UniProt Q7NA83, EC 6.3.1.1
  L-aspartate + NH4(+) + ATP = L-asparagine + AMP + diphosphate + H(+) [RHEA:11372]
  Location: Cytoplasm
  Evidence for the pathway: by sequence model
